Reaction: Astaxanthin <=> Astaxanthin diester
KEGG reaction R08102

## Equation
Astaxanthin <=> Astaxanthin diester

## Compounds
  Astaxanthin (C08580, C40H52O4)
  Astaxanthin diester (C16486, C42H50O6R2)

## Substrate-product pairs
  Astaxanthin / Astaxanthin diester (RC01611)

## Pathways
  Carotenoid biosynthesis (map00906)
